PAICS (phosphoribosylaminoimidazole carboxylase, phosphoribosylaminoimidazole succinocarboxamide synthetase)
Signalling relations curated in SPIKE. Organism: Homo sapiens.

Upstream: MYC activates (+) PAICS by transcription regulation. MYC putative target genes [Zeller 2006, PMID 17093053]
Interacts with: MOB4 (IP) [PMID 16169070]; CHD3 (IP) [PMID 16169070]; NIF3L1 (Y2H) [PMID 19060904]; EPB41 (Y2H) [PMID 17145710, 17353931]; PSMC4 (Y2H) [PMID 17145710, 17353931]; DGKE (Y2H) [PMID 17145710, 17353931]; PAICS (Y2H) [PMID 16169070]; PAICS (Y2H) [PMID 16169070]; CCNA1 (Y2H) [PMID 17145710]; NUDT18 (Y2H) [PMID 16189514, 17145710]; TIMP2 (Y2H) [PMID 17145710, 17353931]; HLA-B (Y2H) [PMID 17145710, 17353931]; TRAF6 (Y2H) [PMID 17145710, 17353931]; FTSJ1 (Y2H) [PMID 17145710, 17353931]; LNX1 (IP) [PMID 16189514, 16713569]; FXR2 (IP) [PMID 16189514, 16713569]; EIF6 (Y2H) [PMID 17145710, 17353931]; EIF1B (Y2H) [PMID 17145710]; SGK1 (Y2H) [PMID 17145710, 17353931]; MCC (Y2H) [PMID 17145710, 17353931]; CEP76 (Y2H) [PMID 16189514, 17145710]; GNAS (Y2H) [PMID 17145710, 17353931]